Tnfsf11: innate immunity interactions
Curated in InnateDB. Organism: Mus musculus.

Complex of 3 interactors (transcriptional regulation; Tnfsf11 dna). chromatin immunoprecipitation assay, osteoblast, osteoblast, PMID 21514407
Egr2 interacts with Tnfsf11 (physical association; Tnfsf11 dna). chromatin immunoprecipitation assay, CD4-positive helper T cell, lymphoid tissue, PMID 23548837